Operon: metG
Organism: Escherichia coli K-12 MG1655
Source: RegulonDB 14.5
Location: 2194300-2196333, forward strand
Promoter sequences: the transcription start is the capital letter

Genes in order:
1. metG (b2114): methionine—tRNA ligase

Transcription units:
- metG, from promoter metGp1 (sigma70), start -31 from metG, sequence tttacctgaagaatatagagaagtacttacttaacattttcccatttggtactatctaacCccttttcactattaagaagt; ends at a mapped terminator. Weak evidence, PMID 2259334.
- metG, from promoter metGp2 (sigma70), start -542 from metG, sequence tgcgcccaacattgttgggattgatgggccgtagatatcggcgtccagaatgccgactttCgccccttctgccgccagcgc; ends at a mapped terminator. Weak evidence, PMID 2259334.
